# BRPF1 (bromodomain and PHD finger containing 1)

Organism: Homo sapiens
Source: CollecTRI2
Regulator class: candidate transcription cofactor
Content: signed links from curated resources and from text mining of abstracts (ExTRI2); counts in brackets are statements of an increase or a decrease

Activated targets (19):
- PCDHGB1 (protocadherin gamma subfamily B, 1): ExTRI2; PMID 37862219
- KAT6B (lysine acetyltransferase 6B): ExTRI2; PMID 25757017
- SLC16A7 (solute carrier family 16 member 7): ExTRI2; PMID 37862219
- ROBO3 (roundabout guidance receptor 3): ExTRI2 (2 up, 0 down); PMID 25568313, 37862219
- HOXA9 (homeobox A9): ExTRI2; PMID 27500495
- HLF (HLF transcription factor, PAR bZIP family member): ExTRI2; PMID 27500495
- MECOM (MDS1 and EVI1 complex locus): ExTRI2; PMID 27500495
- GATA3 (GATA binding protein 3): ExTRI2; PMID 27500495
- SREBF2 (sterol regulatory element binding transcription factor 2): ExTRI2; PMID 36357379
- OTX1 (orthodenticle homeobox 1): ExTRI2; PMID 25568313
- KAT6A (lysine acetyltransferase 6A): ExTRI2 (2 up, 0 down); PMID 18794358, 25757017
- USP35 (ubiquitin specific peptidase 35): ExTRI2; PMID 36357379
- NCOA2 (nuclear receptor coactivator 2): ExTRI2; PMID 18794358
- E2F2 (E2F transcription factor 2): ExTRI2; PMID 34285329
- EGR1 (early growth response 1): ExTRI2; PMID 27500495
- KAT7 (lysine acetyltransferase 7): ExTRI2; PMID 25757017
- SLAMF1 (signaling lymphocytic activation molecule family member 1): ExTRI2; PMID 27500495
- GFI1 (growth factor independent 1 transcriptional repressor): ExTRI2; PMID 27500495
- EZH2 (enhancer of zeste 2 polycomb repressive complex 2 subunit): ExTRI2; PMID 34285329

Repressed targets (1):
- SHH (sonic hedgehog signaling molecule): ExTRI2; PMID 31851932

Targets with no sign in the literature, given a positive sign by the database's default rules (7):
- CXCL10 (C-X-C motif chemokine ligand 10): ExTRI2; PMID 34485298
- GRIN2A (glutamate ionotropic receptor NMDA type subunit 2A): ExTRI2; PMID 34485298
- GPR17 (G protein-coupled receptor 17): ExTRI2; PMID 34485298
- GLRA1 (glycine receptor alpha 1): ExTRI2; PMID 34485298
- MEAF6 (MYST/Esa1 associated factor 6): TRRUST; PMID 18794358
- ING5 (inhibitor of growth family member 5): TRRUST; PMID 18794358
- C1QL1 (complement C1q like 1): ExTRI2; PMID 34485298
